Organism: Homo sapiens
Source: DisGeNet, disease

Members (29):
1. ALB, CAV1, CELF2, COPS5, CSF3, CTNNB1, CUL1, CUL4A, DERL1, ELMO1, EP300, FBXO6, HLA-A, HLA-B, HLA-C, IFNA2, IFNG, MIF, NEDD4, NOS2, NUCB1, PARP1, PML, PSMC5, PTGER3, PTGIS, RB1, RBX1, VCP

Category: Toxic Epidermal Necrolysis